O1a-O7a:*-C7a:C1y-C1y; O1a-O7a:*-C7a:C1y-C1y
KEGG reaction class RC01611 (atom-type changes at the reaction centre, the different atoms and the matched atoms)

Substrate-product pairs:
* Coumermycin A1 / Coumermycin D
* Astaxanthin / Astaxanthin diester

Reactions:
* Coumermycin D + 2 Pyrrole-2-carbonyl-[pcp] <=> Coumermycin A1 (R06768)
* Astaxanthin <=> Astaxanthin diester (R08102)

Pathways:
* Novobiocin biosynthesis (rn00401)
* Carotenoid biosynthesis (rn00906)
* Biosynthesis of secondary metabolites (rn01110)

Orthologs:
* clorobiocin/coumermycin A biosynthesis protein CloN6/CouN6 (K12722)
* clorobiocin/coumermycin A biosynthesis protein CloN7/CouN7 (K12724)
